MNXR119345: reaction in the MetaNetX namespace

Reaction: 7beta-hydroxy-ent-sandaracopimaradiene (MNXM147881) + an oxidized flavin (MNXM729100) + H2O (WATER) = a reduced flavin (MNXM728238) + O2 (MNXM735438) + ent-sandaracopimara-8(14),15-diene (MNXM736447)
Not balanced or not checked.
Compounds:
- 7beta-hydroxy-ent-sandaracopimaradiene (MNXM147881; metacycM:CPD-16627), C20H32O, charge 0, SMILES C=C[C@@]1(C)C=C2[C@@H](CC1)[C@]1(C)CCCC(C)(C)[C@H]1C[C@@H]2O
- an oxidized flavin (MNXM729100; chebi:60531), C12H8N4O2*, charge -1, SMILES [*]N1C2=CC(C)=C(C)C=C2N=C2C(=O)[N-]C(=O)N=C21
- H2O (WATER; mnx:WATER), H2O, charge 0, SMILES [H]O[H]
- a reduced flavin (MNXM728238; chebi:62787), C12H11N4O2*, charge 0, SMILES [*]N1C2=CC(C)=C(C)C=C2NC2=C1NC(=O)NC2=O
- O2 (MNXM735438; chebi:15379), O2, charge 0, SMILES O=O
- ent-sandaracopimara-8(14),15-diene (MNXM736447; chebi:50061), C20H32, charge 0, SMILES C=C[C@@]1(C)C=C2CC[C@@H]3C(C)(C)CCC[C@@]3(C)[C@@H]2CC1
EC numbers: 1.14.14

The same reaction in each source database:
- MetaCyc RXN-15394: ent-sandaracopimaradiene + a reduced [NADPH-hemoprotein reductase] + dioxygen => 7beta-hydroxy-ent-sandaracopimaradiene + an oxidized [NADPH-hemoprotein reductase] + H2O
